tagatose-1,6-bisphosphate aldolase 2

Organism: Escherichia coli K-12

Reactions catalysed:
D-Tagatofuranose 1,6-bisphosphate => Dihydroxyacetone phosphate + D-Glyceraldehyde 3-phosphate

Subunits:
D-tagatose-1,6-bisphosphate aldolase subunit gatY (gatY, UniProt P0C8J6), EC 4.1.2.40. Involved in catalytic activity. Catalytic subunit of the tagatose-1,6-bisphosphate aldolase gatYZ, which catalyzes the reversible aldol condensation of dihydroxyacetone phosphate (DHAP or glycerone-phosphate) with glyceraldehyde 3-phosphate (G3P) to produce tagatose 1,6- bisphosphate (TBP). Requires gatZ subunit for full activity and stability. Is involved in the catabolism of galactitol.
D-tagatose-1,6-bisphosphate aldolase subunit gatZ (gatZ, UniProt P0C8J8). Involved in catalytic activity. Component of the tagatose-1,6-bisphosphate aldolase gatYZ that is required for full activity and stability of the Y subunit. Could have a chaperone-like function for the proper and stable folding of gatY. When expressed alone, gatZ does not show any aldolase activity. Is involved in the catabolism of galactitol.